A drug

[Properties]
  Formula: C11H14N4O4. HCl
  Exact mass: 302.0782
  Mol weight: 302.71

[Efficacy]
  Antineoplastic, Purine nucleoside phosphorylase (PNP) inhibitor

[Targets]
  PNP

[Pathways of the targets]
  Purine metabolism (hsa00230)
  Pyrimidine metabolism (hsa00240)
  Nicotinate and nicotinamide metabolism (hsa00760)

This drug is Forodesine hydrochloride (JAN/USAN).
KEGG drug D04245

[Classification]
  Therapeutic category of drugs in Japan > 4  Agents affecting cellular function > 42  Antineoplastics > 429  Miscellaneous > 4291  Other Antitumors
  Target-based classification of drugs > Enzymes > Transferases (EC2) > Pentosyltransferases > PNP
  New drug approvals in Japan [br08318.html] > Drugs with new active ingredients
  New drug approvals in the USA, Europe and Japan [br08328.html] > Approval dates by FDA, EMA and PMDA

[Comment]
  Treatment of T-Cell malignancies such as acute lymphoblastic leukemia (ALL) and cutaneous T-Cell lymphoma (CTCL)
  Therapeutic category: 4291
  Chemical structure group: DG01392
  Product (DG01392): D04245<JP>

[Cross-references]
  CAS: 284490-13-7
  PubChem: 47206191
  LigandBox: D04245
  J-GLOBAL: J2.601.658D
